A KEGG ortholog group

[Functional classification]
- KEGG Orthology (KO) > Brite Hierarchies > Protein families: metabolism > Polyketide biosynthesis proteins
- Polyketide biosynthesis proteins > Polyketide synthase (PKS) > PKS-NRPS hybrid > Bacterial type (modular) > Coronatine hybrid PKS-NRPS

The ortholog described above: coronafacic acid polyketide synthase Cfa7
KEGG ortholog K15645
Symbol: cfa7

[References]
- Jiralerspong S et al. Analysis of the enzymatic domains in the modular portion of the coronafacic acid polyketide synthase. Gene 270:191-200 (2001) doi:10.1016/S0378-1119(01)00476-0
